NFI1 (SGD:S000005682)
GO-CAM causal activity model. Organism: Saccharomyces cerevisiae S288C.

Annotated activities:
- NFI1 has SUMO transferase activity; input RFA1 [mutant phenotype: PMID 23122649]
- NFI1 has SUMO transferase activity; input RAD59 [mutant phenotype: PMID 23122649]
- NFI1 has SUMO transferase activity; input CDC3 [direct assay: PMID 12761287]
- NFI1 has SUMO transferase activity; input RAD52 [mutant phenotype: PMID 23122649]
- NFI1 has double-stranded DNA binding [mutant phenotype: PMID 23122649]
- NFI1 acts in protein sumoylation (input RFA1) [mutant phenotype: PMID 23122649]
- NFI1 acts in protein sumoylation (input YKU70) [mutant phenotype: PMID 22345352]
- NFI1 acts in protein sumoylation (input RAD52) [mutant phenotype: PMID 23122649]
- NFI1 acts in protein sumoylation (input SIR3) [mutant phenotype: PMID 22345352]
- NFI1 acts in chromosome segregation [mutant phenotype: PMID 16204216]
- NFI1 acts in DNA double-strand break attachment to nuclear envelope [genetic interaction: PMID 27056668]
- NFI1 acts in protein sumoylation (input CSE4) [genetic interaction: PMID 26960795]
- NFI1 acts in protein sumoylation (input RAD59) [mutant phenotype: PMID 23122649]
- NFI1 acts in protein sumoylation (input SIR4) [mutant phenotype: PMID 22345352]
- NFI1 acts in protein sumoylation (input YKU80) [mutant phenotype: PMID 22345352]
- NFI1 acts in protein sumoylation (input CDC3) [direct assay: PMID 12761287]
- NFI1 acts in protein sumoylation (input RSP5) [direct assay: PMID 23443663]
- NFI1 has zinc ion binding [automatically integrated combinatorial: PMID 30358795]
Other statements:
- NFI1 (located in chromatin) [direct assay: PMID 16204216]
- NFI1 (located in cytoplasm) [high throughput direct assay: PMID 14562095]
- NFI1 (located in nucleus) [high throughput direct assay: PMID 14562095]